Automatic matches of the figure's words to Homo sapiens gene names (unchecked): PROM1, CHEK1, CHEK2, GSC, PRKDC, AKT1, AKT2, AKT3, PIK3CA, PIK3CB, PIK3CD, PIK3CG, PIK3R3, PIK3R4, PIK3R5, PIK3R6, PIK3R1, PIK3R2, PTEN

Caption: Pathways involved in radiation therapy resistance in GBM. Radiation treatment produces ROS that cause DNA damage and ultimately result in cell death. GBM has hypoxic regions that can be observed on MRI. Hypoxic regions cause a decrease in oxygen thus preventing the formation of ROS, which leads to futile cell death. Within GBM tumors, there are GSCs that have stem-like properties. Radiation treatment eliminates differentiated cells, while GSCs are radioresistant. Tumor heterogeneity is a leading contributor in treatment resistance in GBM. Through several permutations, tumors have multiple ways of becoming radioresistant. The image was created using BioRender.com. GBM, glioblastoma; ROS, reactive oxygen species; GSCs, glioma stem cells; PTEN, phosphatase and tensin homolog
Paper: Targeting drug resistance in glioblastoma (Review). Jonathan H. Sherman, et al. Int J Oncol. 2024 Aug;65(2). PMC11251740, F3
Pathway figure: Pathways involved in radiation therapy resistance in GBM
